Kinetic measurements of one enzymatic reaction
Escherichia coli: enzyme, panE (P0A9J4). Source: Crystal structure of Escherichia coli ketopantoate reductase in a ternary complex with NADP+ and pantoate bound: substrate recognition, conformational change, and cooperativity (PMID 17229734).
  - forward direction; Kd(NADP+) 6.2e-06 ± 3e-07 M

Reaction: NADP+ + KPR-2-Dehydropantoate complex <-> KPR-NADP+-2-Dehydropantoate complex (SABIO-RK)